Zfp36 (MGI:MGI:99180)
Organism: Mus musculus
Type: Gene Ontology causal activity model

Annotated activities:
- Zfp36 has mRNA 3'-UTR AU-rich region binding [direct assay: PMID 20410487]
- Zfp36 has mRNA binding [sequence orthology: PMID 11782475]
- Zfp36 has mRNA binding; occurs in fibroblast [direct assay: PMID 10751406]
- Zfp36 acts causally upstream of or within intracellular signal transduction (occurs in fibroblast) [direct assay: PMID 7768935]
- Zfp36 acts causally upstream of or within negative regulation of inflammatory response [mutant phenotype: PMID 11588035]
- Zfp36 acts causally upstream of or within regulation of mRNA stability [direct assay: PMID 15467755]
- Zfp36 acts causally upstream of or within nuclear-transcribed mRNA poly(A) tail shortening [direct assay: PMID 15814898]
- Zfp36 acts causally upstream of or within nuclear-transcribed mRNA catabolic process, deadenylation-dependent decay [direct assay: PMID 15814898]
- Zfp36 acts causally upstream of or within RNA destabilization (occurs in hematopoietic stem cell) [mutant phenotype: PMID 11588035]
- Zfp36 acts causally upstream of or within mRNA catabolic process [sequence orthology: PMID 10751406]
- Zfp36 acts causally upstream of or within negative regulation of myeloid cell differentiation (occurs in bone marrow) [mutant phenotype: PMID 11588035]
- Zfp36 acts causally upstream of or within regulation of transcription by RNA polymerase II [genetic interaction: PMID 20410487]
Other statements:
- Zfp36 (located in cytoplasm) [direct assay: PMID 11796723]
- Zfp36 (located in cytosol (part of fibroblast)) [direct assay: PMID 10751406]
- Zfp36 (located in cytosol) [sequence orthology: PMID 10751406]
- Zfp36 (located in nucleus) [direct assay: PMID 11796723]